3-hydroxybutyryl-CoA dehydratase
KEGG ortholog K17865
Symbol: croR
EC: 4.2.1.55

Reactions catalysed
* (R)-3-Hydroxybutanoyl-CoA <=> Crotonoyl-CoA + H2O (R03027)

Pathways
* Glyoxylate and dicarboxylate metabolism (map00630)
* Butanoate metabolism (map00650)
* Metabolic pathways (map01100)
* Microbial metabolism in diverse environments (map01120)
* Carbon metabolism (map01200)

Modules
* Ethylmalonyl pathway (M00373)

Functional classification
* Enzymes > 4. Lyases > 4.2  Carbon-oxygen lyases > 4.2.1  Hydro-lyases > 4.2.1.55  3-hydroxybutyryl-CoA dehydratase

Genes in model organisms
* Pseudomonas aeruginosa PAO1: PA3302

Cross-references
* COG: COG2030
* GO: 0003859

References
* Reiser SE et al. Characterization and cloning of an (R)-specific trans-2,3-enoylacyl-CoA hydratase from Rhodospirillum rubrum and use of this enzyme for PHA production in Escherichia coli. Appl Microbiol Biotechnol 53:209-18 (2000) doi:10.1007/s002530050010
* Korotkova N et al. Glyoxylate regeneration pathway in the methylotroph Methylobacterium extorquens AM1. J Bacteriol 184:1750-8 (2002) doi:10.1128/JB.184.6.1750-1758.2002
